MNXR149184: R05304

Reaction: a 2'-deoxyribonucleoside 5'-phosphate (MNXM6057) + Nucleoside (MNXM730848) = Nucleoside 3'-phosphate (MNXM726506) + Deoxynucleoside (MNXM734512)
Not balanced or not checked.
EC numbers: 2.7.1.77 (nucleoside phosphotransferase)

The same reaction in each source database:
- ModelSEED rxn03616 (R05304): Deoxynucleoside 5'-phosphate + Nucleoside = Deoxynucleoside + Nucleoside 3'-phosphate
